MNXR113601: reaction in the MetaNetX namespace

Reaction: (6S)-5,6,7,8-tetrahydrofolate (MNXM1103936) + acetyl-CoA (MNXM1104266) = (6S)-5-methyl-5,6,7,8-tetrahydrofolate (MNXM1363963) + CO (MNXM726637) + CoA (MNXM727276)
Mass and charge balanced.
Compounds:
- (6S)-5,6,7,8-tetrahydrofolate (MNXM1103936; chebi:57453), C19H21N7O6, charge -2, SMILES NC1=NC2=C(N[C@@H](CNC3=CC=C(C(=O)N[C@@H](CCC(=O)[O-])C(=O)[O-])C=C3)CN2)C(=O)N1
- acetyl-CoA (MNXM1104266; chebi:57288), C23H34N7O17P3S, charge -4, SMILES CC(=O)SCCNC(=O)CCNC(=O)[C@H](O)C(C)(C)COP(=O)([O-])OP(=O)([O-])OC[C@H]1O[C@@H](N2C=NC3=C2N=CN=C3N)[C@H](O)[C@@H]1OP(=O)([O-])[O-]
- (6S)-5-methyl-5,6,7,8-tetrahydrofolate (MNXM1363963; chebi:18608), C20H23N7O6, charge -2, SMILES CN1C2=C(N=C(N)NC2=O)NC[C@@H]1CNC1=CC=C(C(=O)N[C@@H](CCC(=O)[O-])C(=O)[O-])C=C1
- CO (MNXM726637; chebi:17245), CO, charge 0, SMILES [C-]#[O+]
- CoA (MNXM727276; chebi:57287), C21H32N7O16P3S, charge -4, SMILES CC(C)(COP(=O)([O-])OP(=O)([O-])OC[C@H]1O[C@@H](N2C=NC3=C2N=CN=C3N)[C@H](O)[C@@H]1OP(=O)([O-])[O-])[C@@H](O)C(=O)NCCC(=O)NCCS
EC numbers: 2.1.1.258 (5-methyltetrahydrofolate:corrinoid/iron-sulfur protein Co-methyltransferase); 2.3.1.169 (CO-methylating acetyl-CoA synthase)

The same reaction in each source database:
- KEGG R10243: Tetrahydrofolate + Acetyl-CoA <=> 5-Methyltetrahydrofolate + CoA + CO
